EC 2.3.1.227: GDP-perosamine N-acetyltransferase

Other names: GDP-alpha-D-perosamine N-acetyltransferase
Class: Transferases (EC 2.-.-.-) > Acyltransferases (EC 2.3.-.-) > Transferring groups other than amino-acyl groups (EC 2.3.1.-)
Reaction catalysed:
- GDP-alpha-D-perosamine + acetyl-CoA = GDP-N-acetyl-alpha-D-perosamine + CoA + H(+)
Rhea reactions: GDP-alpha-D-perosamine + acetyl-CoA = GDP-N-acetyl-alpha-D-perosamine + CoA + H(+) (RHEA:36811)
Comments:
- D-Perosamine is one of several dideoxy sugars found in the O-antigen component of the outer membrane lipopolysaccharides of Gram-negative bacteria.
Pathways recorded on its proteins:
- Bacterial outer membrane biogenesis; LPS O-antigen biosynthesis (1)

Swiss-Prot proteins (1 in 1 organisms):
- Escherichia coli O157:H7: perB (Q7DBF7)
